BioModels BIOMD0000000505: vanEunen2013 - Network dynamics of fatty acid β-oxidation (steady-state model) (part 1 of 3)

Organism: Rattus
Publication: PMID 23966849
Annotated as: GO:0019395, GO:0005739

vanEunen2013 - Network dynamics of fatty acid β-oxidation (steady-state model)
Lipid metabolism plays an important role in the development of metabolic syndrome, a major risk factor for cardiovascular disease and diabetes. This model gives insights into the response of lipid oxidation to dietart and medical interventions. The model predicts the rate of lipid oxidation and the time course of most acyl carnitines. There are two models described in the paper, (i) steady-state model [ BIOMD0000000505 ], (ii) time-course model [ BIOMD0000000506 ]. This model corresponds to the steady-state model.
This model is described in the article:
Biochemical competition makes fatty-acid β-oxidation vulnerable to substrate overload.
van Eunen K, Simons SM, Gerding A, Bleeker A, den Besten G, Touw CM, Houten SM, Groen BK, Krab K, Reijngoud DJ, Bakker BM.
PLoS Comput Biol. 2013;9(8):e1003186.
Abstract:
Fatty-acid metabolism plays a key role in acquired and inborn metabolic diseases. To obtain insight into the network dynamics of fatty-acid β-oxidation, we constructed a detailed computational model of the pathway and subjected it to a fat overload condition. The model contains reversible and saturable enzyme-kinetic equations and experimentally determined parameters for rat-liver enzymes. It was validated by adding palmitoyl CoA or palmitoyl carnitine to isolated rat-liver mitochondria: without refitting of measured parameters, the model correctly predicted the β-oxidation flux as well as the time profiles of most acyl-carnitine concentrations. Subsequently, we simulated the condition of obesity by increasing the palmitoyl-CoA concentration. At a high concentration of palmitoyl CoA the β-oxidation became overloaded: the flux dropped and metabolites accumulated. This behavior originated from the competition between acyl CoAs of different chain lengths for a set of acyl-CoA dehydrogenases with overlapping substrate specificity. This effectively induced competitive feedforward inhibition and thereby led to accumulation of CoA-ester intermediates and depletion of free CoA (CoASH). The mitochondrial [NAD⁺]/[NADH] ratio modulated the sensitivity to substrate overload, revealing a tight interplay between regulation of β-oxidation and mitochondrial respiration.

Compartments: VCYT (size 2.2e-06) GO:0005737; VMAT (size 1.8e-06) GO:0005739

Species
- C16AcylCarCYT [VCYT]: initial 0; CHEBI:17387
- C16AcylCarMAT [VMAT]: initial 0; CHEBI:17387
- C16AcylCoAMAT [VMAT]: initial 0; CHEBI:15525; CHEBI:37554
- C16EnoylCoAMAT [VMAT]: initial 0; CHEBI:27803
- C16HydroxyacylCoAMAT [VMAT]: initial 0; CHEBI:61902
- C16KetoacylCoAMAT [VMAT]: initial 0; CHEBI:37554
- C14AcylCarCYT [VCYT]: initial 0; CHEBI:17387
- C14AcylCarMAT [VMAT]: initial 0; CHEBI:17387
- C14AcylCoAMAT [VMAT]: initial 0; CHEBI:37554
- C14EnoylCoAMAT [VMAT]: initial 0; CHEBI:27803
- C14HydroxyacylCoAMAT [VMAT]: initial 0; CHEBI:61902
- C14KetoacylCoAMAT [VMAT]: initial 0; CHEBI:37554
- C12AcylCarCYT [VCYT]: initial 0; CHEBI:17387
- C12AcylCarMAT [VMAT]: initial 0; CHEBI:17387
- C12AcylCoAMAT [VMAT]: initial 0; CHEBI:37554
- C12EnoylCoAMAT [VMAT]: initial 0; CHEBI:27803
- C12HydroxyacylCoAMAT [VMAT]: initial 0; CHEBI:61902
- C12KetoacylCoAMAT [VMAT]: initial 0; CHEBI:37554
- C10AcylCarCYT [VCYT]: initial 0; CHEBI:17387
- C10AcylCarMAT [VMAT]: initial 0; CHEBI:17387
- C10AcylCoAMAT [VMAT]: initial 0; CHEBI:37554
- C10EnoylCoAMAT [VMAT]: initial 0; CHEBI:27803
- C10HydroxyacylCoAMAT [VMAT]: initial 0; CHEBI:61902
- C10KetoacylCoAMAT [VMAT]: initial 0; CHEBI:37554
- C8AcylCarCYT [VCYT]: initial 0; CHEBI:17387
- C8AcylCarMAT [VMAT]: initial 0; CHEBI:17387
- C8AcylCoAMAT [VMAT]: initial 0; CHEBI:37554
- C8EnoylCoAMAT [VMAT]: initial 0; CHEBI:27803
- C8HydroxyacylCoAMAT [VMAT]: initial 0; CHEBI:61902
- C8KetoacylCoAMAT [VMAT]: initial 0; CHEBI:37554
- C6AcylCarCYT [VCYT]: initial 0; CHEBI:17387
- C6AcylCarMAT [VMAT]: initial 0; CHEBI:17387
- C6AcylCoAMAT [VMAT]: initial 0; CHEBI:37554
- C6EnoylCoAMAT [VMAT]: initial 0; CHEBI:27803
- C6HydroxyacylCoAMAT [VMAT]: initial 0; CHEBI:61902
- C6KetoacylCoAMAT [VMAT]: initial 0; CHEBI:37554
- C4AcylCarCYT [VCYT]: initial 0; CHEBI:17387
- C4AcylCarMAT [VMAT]: initial 0; CHEBI:17387
- C4AcylCoAMAT [VMAT]: initial 0; CHEBI:37554
- C4EnoylCoAMAT [VMAT]: initial 0; CHEBI:27803
- C4HydroxyacylCoAMAT [VMAT]: initial 0; CHEBI:61902
- C4AcetoacylCoAMAT [VMAT]: initial 0; CHEBI:15345
- AcetylCoAMAT [VMAT]: initial 70; CHEBI:15351
- FADHMAT [VMAT]: initial 0.46; CHEBI:30788
- NADHMAT [VMAT]: initial 16; CHEBI:16908
- CoAMAT [VMAT]: initial 4930; fixed; CHEBI:15346
- C16AcylCoACYT [VCYT]: initial 25; fixed; CHEBI:37554; CHEBI:15525
- CarCYT [VCYT]: initial 200; fixed; CHEBI:17126
- CoACYT [VCYT]: initial 140; fixed; CHEBI:15346
- MalCoACYT [VCYT]: initial 0; fixed; CHEBI:15531
- CarMAT [VMAT]: initial 950; fixed; CHEBI:17126
- FADtMAT [VMAT]: initial 0.77; fixed; CHEBI:16238
- NADtMAT [VMAT]: initial 250; fixed; CHEBI:13389
- CoAMATt [VMAT]: initial 5000; fixed; CHEBI:15346

Reactions
1. vcpt1C16: (nothing) => C16AcylCarCYT [VCYT]
   modifiers: C16AcylCoACYT [VCYT], CarCYT [VCYT], CoACYT [VCYT], MalCoACYT [VCYT], C16AcylCarCYT [VCYT]
   rate = CPT1(sfcpt1C16, Vcpt1, Kmcpt1C16AcylCoACYT, Kmcpt1CarCYT, Kmcpt1C16AcylCarCYT, Kmcpt1CoACYT, Kicpt1MalCoACYT, Keqcpt1, C16AcylCoACYT, CarCYT, C16AcylCarCYT, CoACYT, MalCoACYT, ncpt1)
   with Keqcpt1 = 0.45, Kicpt1MalCoACYT = 9.1 uM, Kmcpt1C16AcylCarCYT = 136 uM, Kmcpt1C16AcylCoACYT = 13.8 uM, Kmcpt1CarCYT = 250 uM, Kmcpt1CoACYT = 40.7 uM, Vcpt1 = 0.012 uM per min per mgProtein, ncpt1 = 2.4799, sfcpt1C16 = 1
2. vcactC16: C16AcylCarCYT [VCYT] <=> C16AcylCarMAT [VMAT]
   modifiers: CarMAT [VMAT] (raises the rate), CarCYT [VCYT] (lowers the rate), C16AcylCarCYT [VCYT], C16AcylCarMAT [VMAT]
   rate = CACT(Vfcact, Vrcact, KmcactC16AcylCarCYT, KmcactCarMAT, KmcactC16AcylCarMAT, KmcactCarCYT, KicactC16AcylCarCYT, KicactCarCYT, Keqcact, C16AcylCarCYT, CarMAT, C16AcylCarMAT, CarCYT)
   with KicactC16AcylCarCYT = 56 uM, KmcactC16AcylCarCYT = 15 uM, KmcactC16AcylCarMAT = 15 uM
3. vcactC14: C14AcylCarCYT [VCYT] <=> C14AcylCarMAT [VMAT]
   modifiers: CarMAT [VMAT] (raises the rate), CarCYT [VCYT] (lowers the rate), C14AcylCarCYT [VCYT], C14AcylCarMAT [VMAT]
   rate = CACT(Vfcact, Vrcact, KmcactC14AcylCarCYT, KmcactCarMAT, KmcactC14AcylCarMAT, KmcactCarCYT, KicactC14AcylCarCYT, KicactCarCYT, Keqcact, C14AcylCarCYT, CarMAT, C14AcylCarMAT, CarCYT)
   with KicactC14AcylCarCYT = 56 uM, KmcactC14AcylCarCYT = 15 uM, KmcactC14AcylCarMAT = 15 uM
4. vcactC12: C12AcylCarCYT [VCYT] <=> C12AcylCarMAT [VMAT]
   modifiers: CarMAT [VMAT] (raises the rate), CarCYT [VCYT] (lowers the rate), C12AcylCarCYT [VCYT], C12AcylCarMAT [VMAT]
   rate = CACT(Vfcact, Vrcact, KmcactC12AcylCarCYT, KmcactCarMAT, KmcactC12AcylCarMAT, KmcactCarCYT, KicactC12AcylCarCYT, KicactCarCYT, Keqcact, C12AcylCarCYT, CarMAT, C12AcylCarMAT, CarCYT)
   with KicactC12AcylCarCYT = 56 uM, KmcactC12AcylCarCYT = 15 uM, KmcactC12AcylCarMAT = 15 uM
5. vcactC10: C10AcylCarCYT [VCYT] <=> C10AcylCarMAT [VMAT]
   modifiers: CarMAT [VMAT] (raises the rate), CarCYT [VCYT] (lowers the rate), C10AcylCarCYT [VCYT], C10AcylCarMAT [VMAT]
   rate = CACT(Vfcact, Vrcact, KmcactC10AcylCarCYT, KmcactCarMAT, KmcactC10AcylCarMAT, KmcactCarCYT, KicactC10AcylCarCYT, KicactCarCYT, Keqcact, C10AcylCarCYT, CarMAT, C10AcylCarMAT, CarCYT)
   with KicactC10AcylCarCYT = 56 uM, KmcactC10AcylCarCYT = 15 uM, KmcactC10AcylCarMAT = 15 uM
6. vcactC8: C8AcylCarCYT [VCYT] <=> C8AcylCarMAT [VMAT]
   modifiers: CarMAT [VMAT] (raises the rate), CarCYT [VCYT] (lowers the rate), C8AcylCarCYT [VCYT], C8AcylCarMAT [VMAT]
   rate = CACT(Vfcact, Vrcact, KmcactC8AcylCarCYT, KmcactCarMAT, KmcactC8AcylCarMAT, KmcactCarCYT, KicactC8AcylCarCYT, KicactCarCYT, Keqcact, C8AcylCarCYT, CarMAT, C8AcylCarMAT, CarCYT)
   with KicactC8AcylCarCYT = 56 uM, KmcactC8AcylCarCYT = 15 uM, KmcactC8AcylCarMAT = 15 uM
7. vcactC6: C6AcylCarCYT [VCYT] <=> C6AcylCarMAT [VMAT]
   modifiers: CarMAT [VMAT] (raises the rate), CarCYT [VCYT] (lowers the rate), C6AcylCarCYT [VCYT], C6AcylCarMAT [VMAT]
   rate = CACT(Vfcact, Vrcact, KmcactC6AcylCarCYT, KmcactCarMAT, KmcactC6AcylCarMAT, KmcactCarCYT, KicactC6AcylCarCYT, KicactCarCYT, Keqcact, C6AcylCarCYT, CarMAT, C6AcylCarMAT, CarCYT)
   with KicactC6AcylCarCYT = 56 uM, KmcactC6AcylCarCYT = 15 uM, KmcactC6AcylCarMAT = 15 uM
8. vcactC4: C4AcylCarCYT [VCYT] <=> C4AcylCarMAT [VMAT]
   modifiers: CarMAT [VMAT] (raises the rate), CarCYT [VCYT] (lowers the rate), C4AcylCarCYT [VCYT], C4AcylCarMAT [VMAT]
   rate = CACT(Vfcact, Vrcact, KmcactC4AcylCarCYT, KmcactCarMAT, KmcactC4AcylCarMAT, KmcactCarCYT, KicactC4AcylCarCYT, KicactCarCYT, Keqcact, C4AcylCarCYT, CarMAT, C4AcylCarMAT, CarCYT)
   with KicactC4AcylCarCYT = 56 uM, KmcactC4AcylCarCYT = 15 uM, KmcactC4AcylCarMAT = 15 uM
9. vcpt2C16: C16AcylCarMAT [VMAT] <=> C16AcylCoAMAT [VMAT]
   modifiers: C14AcylCarMAT [VMAT] (lowers the rate), C12AcylCarMAT [VMAT] (lowers the rate), C10AcylCarMAT [VMAT] (lowers the rate), C8AcylCarMAT [VMAT] (lowers the rate), C6AcylCarMAT [VMAT] (lowers the rate), C4AcylCarMAT [VMAT] (lowers the rate), CoAMAT [VMAT] (raises the rate), C14AcylCoAMAT [VMAT] (lowers the rate), C12AcylCoAMAT [VMAT] (lowers the rate), C10AcylCoAMAT [VMAT] (lowers the rate), C8AcylCoAMAT [VMAT] (lowers the rate), C6AcylCoAMAT [VMAT] (lowers the rate), C4AcylCoAMAT [VMAT] (lowers the rate), CarMAT [VMAT], C16AcylCarMAT [VMAT], C16AcylCoAMAT [VMAT]
   rate = CPT2(sfcpt2C16, Vcpt2, Kmcpt2C16AcylCarMAT, Kmcpt2C14AcylCarMAT, Kmcpt2C12AcylCarMAT, Kmcpt2C10AcylCarMAT, Kmcpt2C8AcylCarMAT, Kmcpt2C6AcylCarMAT, Kmcpt2C4AcylCarMAT, Kmcpt2CoAMAT, Kmcpt2C16AcylCoAMAT, Kmcpt2C14AcylCoAMAT, Kmcpt2C12AcylCoAMAT, Kmcpt2C10AcylCoAMAT, Kmcpt2C8AcylCoAMAT, Kmcpt2C6AcylCoAMAT, Kmcpt2C4AcylCoAMAT, Kmcpt2CarMAT, Keqcpt2, C16AcylCarMAT, C14AcylCarMAT, C12AcylCarMAT, C10AcylCarMAT, C8AcylCarMAT, C6AcylCarMAT, C4AcylCarMAT, CoAMAT, C16AcylCoAMAT, C14AcylCoAMAT, C12AcylCoAMAT, C10AcylCoAMAT, C8AcylCoAMAT, C6AcylCoAMAT, C4AcylCoAMAT, CarMAT)
   with sfcpt2C16 = 0.85
10. vcpt2C14: C14AcylCarMAT [VMAT] <=> C14AcylCoAMAT [VMAT]
   modifiers: C16AcylCarMAT [VMAT] (lowers the rate), C12AcylCarMAT [VMAT] (lowers the rate), C10AcylCarMAT [VMAT] (lowers the rate), C8AcylCarMAT [VMAT] (lowers the rate), C6AcylCarMAT [VMAT] (lowers the rate), C4AcylCarMAT [VMAT] (lowers the rate), CoAMAT [VMAT] (raises the rate), C16AcylCoAMAT [VMAT] (lowers the rate), C12AcylCoAMAT [VMAT] (lowers the rate), C10AcylCoAMAT [VMAT] (lowers the rate), C8AcylCoAMAT [VMAT] (lowers the rate), C6AcylCoAMAT [VMAT] (lowers the rate), C4AcylCoAMAT [VMAT] (lowers the rate), CarMAT [VMAT], C14AcylCarMAT [VMAT], C14AcylCoAMAT [VMAT]
   rate = CPT2(sfcpt2C14, Vcpt2, Kmcpt2C14AcylCarMAT, Kmcpt2C16AcylCarMAT, Kmcpt2C12AcylCarMAT, Kmcpt2C10AcylCarMAT, Kmcpt2C8AcylCarMAT, Kmcpt2C6AcylCarMAT, Kmcpt2C4AcylCoAMAT, Kmcpt2CoAMAT, Kmcpt2C14AcylCoAMAT, Kmcpt2C16AcylCoAMAT, Kmcpt2C12AcylCoAMAT, Kmcpt2C10AcylCoAMAT, Kmcpt2C8AcylCoAMAT, Kmcpt2C6AcylCoAMAT, Kmcpt2C4AcylCoAMAT, Kmcpt2CarMAT, Keqcpt2, C14AcylCarMAT, C16AcylCarMAT, C12AcylCarMAT, C10AcylCarMAT, C8AcylCarMAT, C6AcylCarMAT, C4AcylCarMAT, CoAMAT, C14AcylCoAMAT, C16AcylCoAMAT, C12AcylCoAMAT, C10AcylCoAMAT, C8AcylCoAMAT, C6AcylCoAMAT, C4AcylCoAMAT, CarMAT)
   with sfcpt2C14 = 1
11. vcpt2C12: C12AcylCarMAT [VMAT] <=> C12AcylCoAMAT [VMAT]
   modifiers: C16AcylCarMAT [VMAT] (lowers the rate), C14AcylCarMAT [VMAT] (lowers the rate), C10AcylCarMAT [VMAT] (lowers the rate), C8AcylCarMAT [VMAT] (lowers the rate), C6AcylCarMAT [VMAT] (lowers the rate), C4AcylCarMAT [VMAT] (lowers the rate), CoAMAT [VMAT] (raises the rate), C16AcylCoAMAT [VMAT] (lowers the rate), C14AcylCoAMAT [VMAT] (lowers the rate), C10AcylCoAMAT [VMAT] (lowers the rate), C8AcylCoAMAT [VMAT] (lowers the rate), C6AcylCoAMAT [VMAT] (lowers the rate), C4AcylCoAMAT [VMAT] (lowers the rate), CarMAT [VMAT], C12AcylCarMAT [VMAT], C12AcylCoAMAT [VMAT]
   rate = CPT2(sfcpt2C12, Vcpt2, Kmcpt2C12AcylCarMAT, Kmcpt2C16AcylCarMAT, Kmcpt2C14AcylCarMAT, Kmcpt2C10AcylCarMAT, Kmcpt2C8AcylCarMAT, Kmcpt2C6AcylCarMAT, Kmcpt2C4AcylCarMAT, Kmcpt2CoAMAT, Kmcpt2C12AcylCoAMAT, Kmcpt2C16AcylCoAMAT, Kmcpt2C14AcylCoAMAT, Kmcpt2C10AcylCoAMAT, Kmcpt2C8AcylCoAMAT, Kmcpt2C6AcylCoAMAT, Kmcpt2C4AcylCoAMAT, Kmcpt2CarMAT, Keqcpt2, C12AcylCarMAT, C16AcylCarMAT, C14AcylCarMAT, C10AcylCarMAT, C8AcylCarMAT, C6AcylCarMAT, C4AcylCarMAT, CoAMAT, C12AcylCoAMAT, C16AcylCoAMAT, C14AcylCoAMAT, C10AcylCoAMAT, C8AcylCoAMAT, C6AcylCoAMAT, C4AcylCoAMAT, CarMAT)
   with sfcpt2C12 = 0.95
12. vcpt2C10: C10AcylCarMAT [VMAT] <=> C10AcylCoAMAT [VMAT]
   modifiers: C16AcylCarMAT [VMAT] (lowers the rate), C14AcylCarMAT [VMAT] (lowers the rate), C12AcylCarMAT [VMAT] (lowers the rate), C8AcylCarMAT [VMAT] (lowers the rate), C6AcylCarMAT [VMAT] (lowers the rate), C4AcylCarMAT [VMAT] (lowers the rate), CoAMAT [VMAT] (raises the rate), C16AcylCoAMAT [VMAT] (lowers the rate), C14AcylCoAMAT [VMAT] (lowers the rate), C12AcylCoAMAT [VMAT] (lowers the rate), C8AcylCoAMAT [VMAT] (lowers the rate), C6AcylCoAMAT [VMAT] (lowers the rate), C4AcylCoAMAT [VMAT] (lowers the rate), CarMAT [VMAT], C10AcylCarMAT [VMAT], C10AcylCoAMAT [VMAT]
   rate = CPT2(sfcpt2C10, Vcpt2, Kmcpt2C10AcylCarMAT, Kmcpt2C16AcylCarMAT, Kmcpt2C14AcylCarMAT, Kmcpt2C12AcylCarMAT, Kmcpt2C8AcylCarMAT, Kmcpt2C6AcylCarMAT, Kmcpt2C4AcylCarMAT, Kmcpt2CoAMAT, Kmcpt2C10AcylCoAMAT, Kmcpt2C16AcylCoAMAT, Kmcpt2C14AcylCoAMAT, Kmcpt2C12AcylCoAMAT, Kmcpt2C8AcylCoAMAT, Kmcpt2C6AcylCoAMAT, Kmcpt2C4AcylCoAMAT, Kmcpt2CarMAT, Keqcpt2, C10AcylCarMAT, C16AcylCarMAT, C14AcylCarMAT, C12AcylCarMAT, C8AcylCarMAT, C6AcylCarMAT, C4AcylCarMAT, CoAMAT, C10AcylCoAMAT, C16AcylCoAMAT, C14AcylCoAMAT, C12AcylCoAMAT, C8AcylCoAMAT, C6AcylCoAMAT, C4AcylCoAMAT, CarMAT)
   with sfcpt2C10 = 0.95
13. vcpt2C8: C8AcylCarMAT [VMAT] <=> C8AcylCoAMAT [VMAT]
   modifiers: C16AcylCarMAT [VMAT] (lowers the rate), C14AcylCarMAT [VMAT] (lowers the rate), C12AcylCarMAT [VMAT] (lowers the rate), C10AcylCarMAT [VMAT] (lowers the rate), C6AcylCarMAT [VMAT] (lowers the rate), C4AcylCarMAT [VMAT] (lowers the rate), CoAMAT [VMAT] (raises the rate), C16AcylCoAMAT [VMAT] (lowers the rate), C14AcylCoAMAT [VMAT] (lowers the rate), C12AcylCoAMAT [VMAT] (lowers the rate), C10AcylCoAMAT [VMAT] (lowers the rate), C6AcylCoAMAT [VMAT] (lowers the rate), C4AcylCoAMAT [VMAT] (lowers the rate), CarMAT [VMAT], C8AcylCarMAT [VMAT], C8AcylCoAMAT [VMAT]
   rate = CPT2(sfcpt2C8, Vcpt2, Kmcpt2C8AcylCarMAT, Kmcpt2C16AcylCarMAT, Kmcpt2C14AcylCarMAT, Kmcpt2C12AcylCarMAT, Kmcpt2C10AcylCarMAT, Kmcpt2C6AcylCarMAT, Kmcpt2C4AcylCarMAT, Kmcpt2CoAMAT, Kmcpt2C8AcylCoAMAT, Kmcpt2C16AcylCoAMAT, Kmcpt2C14AcylCoAMAT, Kmcpt2C12AcylCoAMAT, Kmcpt2C10AcylCoAMAT, Kmcpt2C6AcylCoAMAT, Kmcpt2C4AcylCoAMAT, Kmcpt2CarMAT, Keqcpt2, C8AcylCarMAT, C16AcylCarMAT, C14AcylCarMAT, C12AcylCarMAT, C10AcylCarMAT, C6AcylCarMAT, C4AcylCarMAT, CoAMAT, C8AcylCoAMAT, C16AcylCoAMAT, C14AcylCoAMAT, C12AcylCoAMAT, C10AcylCoAMAT, C6AcylCoAMAT, C4AcylCoAMAT, CarMAT)
   with sfcpt2C8 = 0.35
14. vcpt2C6: C6AcylCarMAT [VMAT] <=> C6AcylCoAMAT [VMAT]
   modifiers: C16AcylCarMAT [VMAT] (lowers the rate), C14AcylCarMAT [VMAT] (lowers the rate), C12AcylCarMAT [VMAT] (lowers the rate), C10AcylCarMAT [VMAT] (lowers the rate), C8AcylCarMAT [VMAT] (lowers the rate), C4AcylCarMAT [VMAT] (lowers the rate), CoAMAT [VMAT] (raises the rate), C16AcylCoAMAT [VMAT] (lowers the rate), C14AcylCoAMAT [VMAT] (lowers the rate), C12AcylCoAMAT [VMAT] (lowers the rate), C10AcylCoAMAT [VMAT] (lowers the rate), C8AcylCoAMAT [VMAT] (lowers the rate), C4AcylCoAMAT [VMAT] (lowers the rate), CarMAT [VMAT], C6AcylCarMAT [VMAT], C6AcylCoAMAT [VMAT]
   rate = CPT2(sfcpt2C6, Vcpt2, Kmcpt2C6AcylCarMAT, Kmcpt2C16AcylCarMAT, Kmcpt2C14AcylCarMAT, Kmcpt2C12AcylCarMAT, Kmcpt2C10AcylCarMAT, Kmcpt2C8AcylCarMAT, Kmcpt2C4AcylCarMAT, Kmcpt2CoAMAT, Kmcpt2C6AcylCoAMAT, Kmcpt2C16AcylCoAMAT, Kmcpt2C14AcylCoAMAT, Kmcpt2C12AcylCoAMAT, Kmcpt2C10AcylCoAMAT, Kmcpt2C8AcylCoAMAT, Kmcpt2C4AcylCoAMAT, Kmcpt2CarMAT, Keqcpt2, C6AcylCarMAT, C16AcylCarMAT, C14AcylCarMAT, C12AcylCarMAT, C10AcylCarMAT, C8AcylCarMAT, C4AcylCarMAT, CoAMAT, C6AcylCoAMAT, C16AcylCoAMAT, C14AcylCoAMAT, C12AcylCoAMAT, C10AcylCoAMAT, C8AcylCoAMAT, C4AcylCoAMAT, CarMAT)
   with sfcpt2C6 = 0.15
15. vcpt2C4: C4AcylCarMAT [VMAT] <=> C4AcylCoAMAT [VMAT]
   modifiers: C16AcylCarMAT [VMAT] (lowers the rate), C14AcylCarMAT [VMAT] (lowers the rate), C12AcylCarMAT [VMAT] (lowers the rate), C10AcylCarMAT [VMAT] (lowers the rate), C8AcylCarMAT [VMAT] (lowers the rate), C6AcylCarMAT [VMAT] (lowers the rate), CoAMAT [VMAT] (raises the rate), C16AcylCoAMAT [VMAT] (lowers the rate), C14AcylCoAMAT [VMAT] (lowers the rate), C12AcylCoAMAT [VMAT] (lowers the rate), C10AcylCoAMAT [VMAT] (lowers the rate), C8AcylCoAMAT [VMAT] (lowers the rate), C6AcylCoAMAT [VMAT] (lowers the rate), CarMAT [VMAT], C4AcylCarMAT [VMAT], C4AcylCoAMAT [VMAT]
   rate = CPT2(sfcpt2C4, Vcpt2, Kmcpt2C4AcylCarMAT, Kmcpt2C16AcylCarMAT, Kmcpt2C14AcylCarMAT, Kmcpt2C12AcylCarMAT, Kmcpt2C10AcylCarMAT, Kmcpt2C8AcylCarMAT, Kmcpt2C6AcylCarMAT, Kmcpt2CoAMAT, Kmcpt2C4AcylCoAMAT, Kmcpt2C16AcylCoAMAT, Kmcpt2C14AcylCoAMAT, Kmcpt2C12AcylCoAMAT, Kmcpt2C10AcylCoAMAT, Kmcpt2C8AcylCoAMAT, Kmcpt2C6AcylCoAMAT, Kmcpt2CarMAT, Keqcpt2, C4AcylCarMAT, C16AcylCarMAT, C14AcylCarMAT, C12AcylCarMAT, C10AcylCarMAT, C8AcylCarMAT, C6AcylCarMAT, CoAMAT, C4AcylCoAMAT, C16AcylCoAMAT, C14AcylCoAMAT, C12AcylCoAMAT, C10AcylCoAMAT, C8AcylCoAMAT, C6AcylCoAMAT, CarMAT)
   with sfcpt2C4 = 0.01
16. vvlcadC16: C16AcylCoAMAT [VMAT] <=> C16EnoylCoAMAT [VMAT] + FADHMAT [VMAT]
   modifiers: C14AcylCoAMAT [VMAT] (lowers the rate), C12AcylCoAMAT [VMAT] (lowers the rate), FADtMAT [VMAT] (raises the rate), C14EnoylCoAMAT [VMAT] (lowers the rate), C12EnoylCoAMAT [VMAT] (lowers the rate), C16AcylCoAMAT [VMAT], C16EnoylCoAMAT [VMAT], FADHMAT [VMAT]
   rate = VLCAD(sfvlcadC16, Vvlcad, KmvlcadC16AcylCoAMAT, KmvlcadC14AcylCoAMAT, KmvlcadC12AcylCoAMAT, KmvlcadFAD, KmvlcadC16EnoylCoAMAT, KmvlcadC14EnoylCoAMAT, KmvlcadC12EnoylCoAMAT, KmvlcadFADH, Keqvlcad, C16AcylCoAMAT, C14AcylCoAMAT, C12AcylCoAMAT, FADtMAT, C16EnoylCoAMAT, C14EnoylCoAMAT, C12EnoylCoAMAT, FADHMAT)
   with sfvlcadC16 = 1
17. vvlcadC14: C14AcylCoAMAT [VMAT] <=> C14EnoylCoAMAT [VMAT] + FADHMAT [VMAT]
   modifiers: C16AcylCoAMAT [VMAT] (lowers the rate), C12AcylCoAMAT [VMAT] (lowers the rate), FADtMAT [VMAT] (raises the rate), C16EnoylCoAMAT [VMAT] (lowers the rate), C12EnoylCoAMAT [VMAT] (lowers the rate), C14AcylCoAMAT [VMAT], C14EnoylCoAMAT [VMAT], FADHMAT [VMAT]
   rate = VLCAD(sfvlcadC14, Vvlcad, KmvlcadC14AcylCoAMAT, KmvlcadC16AcylCoAMAT, KmvlcadC12AcylCoAMAT, KmvlcadFAD, KmvlcadC14EnoylCoAMAT, KmvlcadC16EnoylCoAMAT, KmvlcadC12EnoylCoAMAT, KmvlcadFADH, Keqvlcad, C14AcylCoAMAT, C16AcylCoAMAT, C12AcylCoAMAT, FADtMAT, C14EnoylCoAMAT, C16EnoylCoAMAT, C12EnoylCoAMAT, FADHMAT)
   with sfvlcadC14 = 0.42
18. vvlcadC12: C12AcylCoAMAT [VMAT] <=> C12EnoylCoAMAT [VMAT] + FADHMAT [VMAT]
   modifiers: C16AcylCoAMAT [VMAT] (lowers the rate), C14AcylCoAMAT [VMAT] (lowers the rate), FADtMAT [VMAT] (raises the rate), C16EnoylCoAMAT [VMAT] (lowers the rate), C14EnoylCoAMAT [VMAT] (lowers the rate), C12AcylCoAMAT [VMAT], C12EnoylCoAMAT [VMAT], FADHMAT [VMAT]
   rate = VLCAD(sfvlcadC12, Vvlcad, KmvlcadC12AcylCoAMAT, KmvlcadC16AcylCoAMAT, KmvlcadC14AcylCoAMAT, KmvlcadFAD, KmvlcadC12EnoylCoAMAT, KmvlcadC16EnoylCoAMAT, KmvlcadC14EnoylCoAMAT, KmvlcadFADH, Keqvlcad, C12AcylCoAMAT, C16AcylCoAMAT, C14AcylCoAMAT, FADtMAT, C12EnoylCoAMAT, C16EnoylCoAMAT, C14EnoylCoAMAT, FADHMAT)
   with sfvlcadC12 = 0.11
19. vlcadC16: C16AcylCoAMAT [VMAT] <=> C16EnoylCoAMAT [VMAT] + FADHMAT [VMAT]
   modifiers: C14AcylCoAMAT [VMAT] (lowers the rate), C12AcylCoAMAT [VMAT] (lowers the rate), C10AcylCoAMAT [VMAT] (lowers the rate), C8AcylCoAMAT [VMAT] (lowers the rate), FADtMAT [VMAT] (raises the rate), C14EnoylCoAMAT [VMAT] (lowers the rate), C12EnoylCoAMAT [VMAT] (lowers the rate), C10EnoylCoAMAT [VMAT] (lowers the rate), C8EnoylCoAMAT [VMAT] (lowers the rate), C16AcylCoAMAT [VMAT], C16EnoylCoAMAT [VMAT], FADHMAT [VMAT]
   rate = LCAD(sflcadC16, Vlcad, KmlcadC16AcylCoAMAT, KmlcadC14AcylCoAMAT, KmlcadC12AcylCoAMAT, KmlcadC10AcylCoAMAT, KmlcadC8AcylCoAMAT, KmlcadFAD, KmlcadC16EnoylCoAMAT, KmlcadC14EnoylCoAMAT, KmlcadC12EnoylCoAMAT, KmlcadC10EnoylCoAMAT, KmlcadC8EnoylCoAMAT, KmlcadFADH, Keqlcad, C16AcylCoAMAT, C14AcylCoAMAT, C12AcylCoAMAT, C10AcylCoAMAT, C8AcylCoAMAT, FADtMAT, C16EnoylCoAMAT, C14EnoylCoAMAT, C12EnoylCoAMAT, C10EnoylCoAMAT, C8EnoylCoAMAT, FADHMAT)
   with sflcadC16 = 0.9
20. vlcadC14: C14AcylCoAMAT [VMAT] <=> C14EnoylCoAMAT [VMAT] + FADHMAT [VMAT]
   modifiers: C16AcylCoAMAT [VMAT] (lowers the rate), C12AcylCoAMAT [VMAT] (lowers the rate), C10AcylCoAMAT [VMAT] (lowers the rate), C8AcylCoAMAT [VMAT] (lowers the rate), FADtMAT [VMAT] (raises the rate), C16EnoylCoAMAT [VMAT] (lowers the rate), C12EnoylCoAMAT [VMAT] (lowers the rate), C10EnoylCoAMAT [VMAT] (lowers the rate), C8EnoylCoAMAT [VMAT] (lowers the rate), C14AcylCoAMAT [VMAT], C14EnoylCoAMAT [VMAT], FADHMAT [VMAT]
   rate = LCAD(sflcadC14, Vlcad, KmlcadC14AcylCoAMAT, KmlcadC16AcylCoAMAT, KmlcadC12AcylCoAMAT, KmlcadC10AcylCoAMAT, KmlcadC8AcylCoAMAT, KmlcadFAD, KmlcadC14EnoylCoAMAT, KmlcadC16EnoylCoAMAT, KmlcadC12EnoylCoAMAT, KmlcadC10EnoylCoAMAT, KmlcadC8EnoylCoAMAT, KmlcadFADH, Keqlcad, C14AcylCoAMAT, C16AcylCoAMAT, C12AcylCoAMAT, C10AcylCoAMAT, C8AcylCoAMAT, FADtMAT, C14EnoylCoAMAT, C16EnoylCoAMAT, C12EnoylCoAMAT, C10EnoylCoAMAT, C8EnoylCoAMAT, FADHMAT)
   with sflcadC14 = 1
21. vlcadC12: C12AcylCoAMAT [VMAT] <=> C12EnoylCoAMAT [VMAT] + FADHMAT [VMAT]
   modifiers: C16AcylCoAMAT [VMAT] (lowers the rate), C14AcylCoAMAT [VMAT] (lowers the rate), C10AcylCoAMAT [VMAT] (lowers the rate), C8AcylCoAMAT [VMAT] (lowers the rate), FADtMAT [VMAT] (raises the rate), C14EnoylCoAMAT [VMAT] (lowers the rate), C16EnoylCoAMAT [VMAT] (lowers the rate), C10EnoylCoAMAT [VMAT] (lowers the rate), C8EnoylCoAMAT [VMAT] (lowers the rate), C12AcylCoAMAT [VMAT], FADHMAT [VMAT]
   rate = LCAD(sflcadC12, Vlcad, KmlcadC12AcylCoAMAT, KmlcadC16AcylCoAMAT, KmlcadC14AcylCoAMAT, KmlcadC10AcylCoAMAT, KmlcadC8AcylCoAMAT, KmlcadFAD, KmlcadC12EnoylCoAMAT, KmlcadC16EnoylCoAMAT, KmlcadC14EnoylCoAMAT, KmlcadC10EnoylCoAMAT, KmlcadC8EnoylCoAMAT, KmlcadFADH, Keqlcad, C12AcylCoAMAT, C16AcylCoAMAT, C14AcylCoAMAT, C10AcylCoAMAT, C8AcylCoAMAT, FADtMAT, C14EnoylCoAMAT, C16EnoylCoAMAT, C14EnoylCoAMAT, C10EnoylCoAMAT, C8EnoylCoAMAT, FADHMAT)
   with sflcadC12 = 0.9
22. vlcadC10: C10AcylCoAMAT [VMAT] <=> C10EnoylCoAMAT [VMAT] + FADHMAT [VMAT]
   modifiers: C16AcylCoAMAT [VMAT] (lowers the rate), C14AcylCoAMAT [VMAT] (lowers the rate), C12AcylCoAMAT [VMAT] (lowers the rate), C8AcylCoAMAT [VMAT] (lowers the rate), FADtMAT [VMAT] (raises the rate), C16EnoylCoAMAT [VMAT] (lowers the rate), C14EnoylCoAMAT [VMAT] (lowers the rate), C12EnoylCoAMAT [VMAT] (lowers the rate), C8EnoylCoAMAT [VMAT] (lowers the rate), C10AcylCoAMAT [VMAT], C10EnoylCoAMAT [VMAT], FADHMAT [VMAT]
   rate = LCAD(sflcadC10, Vlcad, KmlcadC10AcylCoAMAT, KmlcadC16AcylCoAMAT, KmlcadC14AcylCoAMAT, KmlcadC12AcylCoAMAT, KmlcadC8AcylCoAMAT, KmlcadFAD, KmlcadC10EnoylCoAMAT, KmlcadC16EnoylCoAMAT, KmlcadC14EnoylCoAMAT, KmlcadC12EnoylCoAMAT, KmlcadC8EnoylCoAMAT, KmlcadFADH, Keqlcad, C10AcylCoAMAT, C16AcylCoAMAT, C14AcylCoAMAT, C12AcylCoAMAT, C8AcylCoAMAT, FADtMAT, C10EnoylCoAMAT, C16EnoylCoAMAT, C14EnoylCoAMAT, C12EnoylCoAMAT, C8EnoylCoAMAT, FADHMAT)
   with sflcadC10 = 0.75
23. vlcadC8: C8AcylCoAMAT [VMAT] <=> C8EnoylCoAMAT [VMAT] + FADHMAT [VMAT]
   modifiers: C16AcylCoAMAT [VMAT] (lowers the rate), C14AcylCoAMAT [VMAT] (lowers the rate), C12AcylCoAMAT [VMAT] (lowers the rate), C10AcylCoAMAT [VMAT] (lowers the rate), FADtMAT [VMAT] (raises the rate), C16EnoylCoAMAT [VMAT] (lowers the rate), C14EnoylCoAMAT [VMAT] (lowers the rate), C12EnoylCoAMAT [VMAT] (lowers the rate), C10EnoylCoAMAT [VMAT] (lowers the rate), C8AcylCoAMAT [VMAT], C8EnoylCoAMAT [VMAT], FADHMAT [VMAT]
   rate = LCAD(sflcadC8, Vlcad, KmlcadC8AcylCoAMAT, KmlcadC16AcylCoAMAT, KmlcadC14AcylCoAMAT, KmlcadC12AcylCoAMAT, KmlcadC10AcylCoAMAT, KmlcadFAD, KmlcadC8EnoylCoAMAT, KmlcadC16EnoylCoAMAT, KmlcadC14EnoylCoAMAT, KmlcadC12EnoylCoAMAT, KmlcadC10EnoylCoAMAT, KmlcadFADH, Keqlcad, C8AcylCoAMAT, C16AcylCoAMAT, C14AcylCoAMAT, C12AcylCoAMAT, C10AcylCoAMAT, FADtMAT, C8EnoylCoAMAT, C16EnoylCoAMAT, C14EnoylCoAMAT, C12EnoylCoAMAT, C10EnoylCoAMAT, FADHMAT)
   with sflcadC8 = 0.4
24. vmcadC12: C12AcylCoAMAT [VMAT] <=> C12EnoylCoAMAT [VMAT] + FADHMAT [VMAT]
   modifiers: C10AcylCoAMAT [VMAT] (lowers the rate), C8AcylCoAMAT [VMAT] (lowers the rate), C6AcylCoAMAT [VMAT] (lowers the rate), C4AcylCoAMAT [VMAT] (lowers the rate), FADtMAT [VMAT] (raises the rate), C10EnoylCoAMAT [VMAT] (lowers the rate), C8EnoylCoAMAT [VMAT] (lowers the rate), C6EnoylCoAMAT [VMAT] (lowers the rate), C4EnoylCoAMAT [VMAT] (lowers the rate), C12AcylCoAMAT [VMAT], C12EnoylCoAMAT [VMAT], FADHMAT [VMAT]
   rate = MCAD(sfmcadC12, Vmcad, KmmcadC12AcylCoAMAT, KmmcadC10AcylCoAMAT, KmmcadC8AcylCoAMAT, KmmcadC6AcylCoAMAT, KmmcadC4AcylCoAMAT, KmmcadFAD, KmmcadC12EnoylCoAMAT, KmmcadC10EnoylCoAMAT, KmmcadC8EnoylCoAMAT, KmmcadC6EnoylCoAMAT, KmmcadC4EnoylCoAMAT, KmmcadFADH, Keqmcad, C12AcylCoAMAT, C10AcylCoAMAT, C8AcylCoAMAT, C6AcylCoAMAT, C4AcylCoAMAT, FADtMAT, C12EnoylCoAMAT, C10EnoylCoAMAT, C8EnoylCoAMAT, C6EnoylCoAMAT, C4EnoylCoAMAT, FADHMAT)
   with sfmcadC12 = 0.38
25. vmcadC10: C10AcylCoAMAT [VMAT] <=> C10EnoylCoAMAT [VMAT] + FADHMAT [VMAT]
   modifiers: C12AcylCoAMAT [VMAT] (lowers the rate), C8AcylCoAMAT [VMAT] (lowers the rate), C6AcylCoAMAT [VMAT] (lowers the rate), C4AcylCoAMAT [VMAT] (lowers the rate), FADtMAT [VMAT] (raises the rate), C12EnoylCoAMAT [VMAT] (lowers the rate), C8EnoylCoAMAT [VMAT] (lowers the rate), C6EnoylCoAMAT [VMAT] (lowers the rate), C4EnoylCoAMAT [VMAT] (lowers the rate), C10AcylCoAMAT [VMAT], C10EnoylCoAMAT [VMAT], FADHMAT [VMAT]
   rate = MCAD(sfmcadC10, Vmcad, KmmcadC10AcylCoAMAT, KmmcadC12AcylCoAMAT, KmmcadC8AcylCoAMAT, KmmcadC6AcylCoAMAT, KmmcadC4AcylCoAMAT, KmmcadFAD, KmmcadC10EnoylCoAMAT, KmmcadC12EnoylCoAMAT, KmmcadC8EnoylCoAMAT, KmmcadC6EnoylCoAMAT, KmmcadC4EnoylCoAMAT, KmmcadFADH, Keqmcad, C10AcylCoAMAT, C12AcylCoAMAT, C8AcylCoAMAT, C6AcylCoAMAT, C4AcylCoAMAT, FADtMAT, C10EnoylCoAMAT, C12EnoylCoAMAT, C8EnoylCoAMAT, C6EnoylCoAMAT, C4EnoylCoAMAT, FADHMAT)
   with sfmcadC10 = 0.8
26. vmcadC8: C8AcylCoAMAT [VMAT] <=> C8EnoylCoAMAT [VMAT] + FADHMAT [VMAT]
   modifiers: C12AcylCoAMAT [VMAT] (lowers the rate), C10AcylCoAMAT [VMAT] (lowers the rate), C6AcylCoAMAT [VMAT] (lowers the rate), C4AcylCoAMAT [VMAT] (lowers the rate), FADtMAT [VMAT] (raises the rate), C12EnoylCoAMAT [VMAT] (lowers the rate), C10EnoylCoAMAT [VMAT] (lowers the rate), C6EnoylCoAMAT [VMAT] (lowers the rate), C4EnoylCoAMAT [VMAT] (lowers the rate), C8AcylCoAMAT [VMAT], C8EnoylCoAMAT [VMAT], FADHMAT [VMAT]
   rate = MCAD(sfmcadC8, Vmcad, KmmcadC8AcylCoAMAT, KmmcadC12AcylCoAMAT, KmmcadC10AcylCoAMAT, KmmcadC6AcylCoAMAT, KmmcadC4AcylCoAMAT, KmmcadFAD, KmmcadC8EnoylCoAMAT, KmmcadC12EnoylCoAMAT, KmmcadC10EnoylCoAMAT, KmmcadC6EnoylCoAMAT, KmmcadC4EnoylCoAMAT, KmmcadFADH, Keqmcad, C8AcylCoAMAT, C12AcylCoAMAT, C10AcylCoAMAT, C6AcylCoAMAT, C4AcylCoAMAT, FADtMAT, C8EnoylCoAMAT, C12EnoylCoAMAT, C10EnoylCoAMAT, C6EnoylCoAMAT, C4EnoylCoAMAT, FADHMAT)
   with sfmcadC8 = 0.87